astaxanthine
Gallus gallus, Comparative Toxicogenomics Database, MeSH C005948

Astaxanthine results in increased expression of mRNA:
- IFNG, IL6, NOS2 (PMID 22111631)

Interactions in context:
- Lipopolysaccharides promotes the reaction [astaxanthine results in increased expression of IFNG mRNA] (PMID 22111631)
- Lipopolysaccharides promotes the reaction [astaxanthine results in increased expression of IL6 mRNA] (PMID 22111631)
- Lipopolysaccharides promotes the reaction [astaxanthine results in increased expression of NOS2 mRNA] (PMID 22111631)
